Reaction: GDP + aldehydo-D-mannose + H(+) = GDP-alpha-D-mannose + H2O
Mass and charge balanced.

The same reaction in each source database:
- MetaCyc: GDP-alpha-D-mannose + H2O => D-mannose + H+ + GDP
- ModelSEED: H2O + GDP-mannose = GDP + MANNOSE

Names: GDP-mannose mannosyl hydrolase; GDPMANMANHYDRO-RXN.c; GDP-glucosidase
EC numbers: 3.2.1.-; 3.2.1.42 (GDP-glucosidase)
Source identifiers: MetaCyc GDPMANMANHYDRO-RXN, ModelSEED rxn19770
MetaNetX MNXR115912
